Curated chemical-gene interactions, Comparative Toxicogenomics Database (part 2 of 2)
Organism: Homo sapiens

- the compound results in increased apoptotic process, in Cell Line, Tumor (PMID 24825450)
- Acetylcysteine inhibits the reaction [Hydrogen Peroxide promotes the reaction [the compound results in increased apoptotic process]], in Bone Marrow, Cell Line, Tumor (PMID 12684028)
- Acetylcysteine promotes the reaction [alpha-Tocopherol inhibits the reaction [Hydrogen Peroxide promotes the reaction [the compound results in increased apoptotic process]]], in Bone Marrow, Cell Line, Tumor (PMID 12684028)
- alpha-Tocopherol inhibits the reaction [Hydrogen Peroxide promotes the reaction [the compound results in increased apoptotic process]], in Bone Marrow, Cell Line, Tumor (PMID 12684028)
- Hydrogen Peroxide promotes the reaction [the compound results in increased apoptotic process], in Bone Marrow, Cell Line, Tumor (PMID 12684028)
- [procymidone co-treated with iprodione co-treated with cyprodinil co-treated with fludioxonil co-treated with cyhalothrin co-treated with the compound] affects ATP metabolic process, in Colon, Epithelial Cells, Cell Line (PMID 34503147)
- [[procymidone co-treated with iprodione co-treated with cyprodinil co-treated with fludioxonil co-treated with cyhalothrin co-treated with the compound] affects ATP metabolic process] which affects the abundance of Adenosine Triphosphate, in Colon, Epithelial Cells, Cell Line (PMID 34503147)
- the compound results in increased autophagosome assembly, in HeLa Cells (PMID 35550146)
- [the compound results in increased autophagosome assembly] which results in increased protein lipidation, in HeLa Cells (PMID 35550146)
- the compound results in decreased cell-abiotic substrate adhesion, in Colon, Epithelial Cells, Cell Line (PMID 34503147)
- [procymidone co-treated with iprodione co-treated with cyprodinil co-treated with fludioxonil co-treated with cyhalothrin co-treated with the compound] results in decreased cell-abiotic substrate adhesion, in Colon, Epithelial Cells, Cell Line (PMID 34503147)
- the compound results in increased cell death, in Human Umbilical Vein Endothelial Cells (PMID 27257344)
- the compound results in increased cell death, in HeLa Cells (PMID 35550146)
- TFEB protein affects the reaction [the compound results in increased cell death], in HeLa Cells (PMID 35550146)
- [TFEB protein affects the susceptibility to the compound] which affects cell death, in HeLa Cells (PMID 35550146)
- the compound results in decreased cell growth, in Neurons, Cell Line, Tumor (PMID 29108775)
- the compound results in decreased cell growth, in Hep G2 Cells (PMID 30849339)
- 7-hydroxycoumarin inhibits the reaction [the compound results in decreased cell growth], in Hep G2 Cells (PMID 30849339)
- AKR7A2 protein affects the reaction [NFE2L2 protein affects the reaction [the compound results in decreased cell growth]], in Hep G2 Cells (PMID 30849339)
- AKR7A2 protein inhibits the reaction [the compound results in decreased cell growth], in Hep G2 Cells (PMID 30849339)
- Buthionine Sulfoximine promotes the reaction [the compound results in decreased cell growth], in Neurons, Cell Line, Tumor (PMID 29108775)
- NFE2L2 protein affects the reaction [the compound results in decreased cell growth], in Hep G2 Cells (PMID 30849339)
- [NFE2L2 protein affects the susceptibility to the compound] which affects cell growth, in Hep G2 Cells (PMID 30849339)
- S-ethyl glutathione inhibits the reaction [the compound results in decreased cell growth], in Neurons, Cell Line, Tumor (PMID 29108775)
- [procymidone co-treated with iprodione co-treated with cyprodinil co-treated with fludioxonil co-treated with cyhalothrin co-treated with the compound] results in increased cell motility, in Colon, Epithelial Cells, Cell Line (PMID 34503147)
- [procymidone co-treated with iprodione co-treated with cyprodinil co-treated with fludioxonil co-treated with cyhalothrin co-treated with the compound] results in increased cell population proliferation, in Colon, Epithelial Cells, Cell Line (PMID 34503147)
- [procymidone co-treated with iprodione co-treated with cyprodinil co-treated with fludioxonil co-treated with cyhalothrin co-treated with the compound] results in increased cellular respiration, in Colon, Epithelial Cells, Cell Line (PMID 34503147)
- the compound results in increased cellular response to DNA damage stimulus, in Epithelium, Cell Line, Tumor (PMID 23225440)
- the compound results in increased cellular response to DNA damage stimulus, in HT29 Cells (PMID 23225440)
- [IL33 protein affects detection of oxidative stress] which results in increased abundance of the compound, in Mast Cells, Cell Line, Tumor (PMID 35670019)
- NE-52-qq57 inhibits the reaction [[IL33 protein affects detection of oxidative stress] which results in increased abundance of the compound], in Mast Cells, Cell Line, Tumor (PMID 35670019)
- [vanillin affects detection of oxidative stress] which affects the abundance of the compound, in Kidney Tubules, Proximal, Cell Line (PMID 38608998)
- [procymidone co-treated with iprodione co-treated with cyprodinil co-treated with fludioxonil co-treated with cyhalothrin co-treated with the compound] results in increased DNA catabolic process, endonucleolytic, in Colon, Epithelial Cells, Cell Line (PMID 34503147)
- the compound results in decreased glutathione biosynthetic process, in Neurons, Cell Line, Tumor (PMID 29108775)
- the compound results in increased homotypic cell-cell adhesion, in Colon, Epithelial Cells, Cell Line (PMID 34503147)
- [procymidone co-treated with iprodione co-treated with cyprodinil co-treated with fludioxonil co-treated with cyhalothrin co-treated with the compound] results in increased homotypic cell-cell adhesion, in Colon, Epithelial Cells, Cell Line (PMID 34503147)
- Acetylcysteine inhibits the reaction [[Rotenone affects lipid catabolic process] which results in increased abundance of the compound], in Placenta, Cell Line, Tumor (PMID 32092105)
- Acetylcysteine inhibits the reaction [[Rotenone affects lipid catabolic process] which results in increased abundance of the compound], in Placenta, Cell Line, Tumor, Trophoblasts (PMID 32092105)
- Ascorbic Acid inhibits the reaction [[Hydrogen Peroxide affects lipid catabolic process] which results in increased abundance of the compound], in Fibroblasts, Cells, Cultured (PMID 28285367)
- [chloropicrin results in increased lipid catabolic process] which results in increased abundance of the compound, in Cornea, Epithelial Cells, Cells, Cultured (PMID 31884112)
- [Hydrogen Peroxide affects lipid catabolic process] which results in increased abundance of the compound, in Fibroblasts, Cells, Cultured (PMID 28285367)
- [Rotenone affects lipid catabolic process] which results in increased abundance of the compound, in Placenta, Cell Line, Tumor, Trophoblasts (PMID 32092105)
- [Rotenone affects lipid catabolic process] which results in increased abundance of the compound, in Placenta, Cell Line, Tumor (PMID 32092105)
- 2,2',4,4'-tetrabromodiphenyl ether promotes the reaction [[[sodium arsenite results in increased abundance of Arsenic] which results in increased lipid oxidation] which results in increased abundance of the compound], in Liver, Cell Line, Transformed (PMID 39922519)
- [2,2',4,4'-tetrabromodiphenyl ether results in increased lipid oxidation] which results in increased abundance of the compound, in Liver, Cell Line, Transformed (PMID 39922519)
- [2,2'-azobis(2-amidinopropane) results in increased lipid oxidation] which results in increased abundance of the compound, in Skin, Melanocytes, Cell Line, Tumor (PMID 30555576)
- 3-methyladenine inhibits the reaction [Caffeine inhibits the reaction [[2,2'-azobis(2-amidinopropane) results in increased lipid oxidation] which results in increased abundance of the compound]], in Skin, Melanocytes, Cell Line, Tumor (PMID 30555576)
- Caffeine inhibits the reaction [[2,2'-azobis(2-amidinopropane) results in increased lipid oxidation] which results in increased abundance of the compound], in Skin, Melanocytes, Cell Line, Tumor (PMID 30555576)
- darolutamide promotes the reaction [[RSL3 compound results in increased lipid oxidation] which results in increased abundance of the compound], in Prostate, Cell Line, Tumor (PMID 39309439)
- [darolutamide results in increased lipid oxidation] which results in increased abundance of the compound, in Prostate, Cell Line, Tumor (PMID 39309439)
- diallyl trisulfide inhibits the reaction [[[Oxygen deficiency co-treated with Oxygen] results in increased lipid oxidation] which results in increased abundance of the compound], in Chorionic Villi, Arteries (PMID 28157488)
- diallyl trisulfide inhibits the reaction [[propargylglycine results in increased lipid oxidation] which results in increased abundance of the compound], in Chorionic Villi, Arteries (PMID 28157488)
- [Doxorubicin results in decreased response to doxorubicin] inhibits the reaction [[Doxorubicin results in increased lipid oxidation] which results in increased abundance of the compound], in Intestine, Large, Cell Line, Tumor (PMID 31563593)
- [Doxorubicin results in increased lipid oxidation] which results in increased abundance of the compound, in Intestine, Large, Cell Line, Tumor (PMID 31563593)
- MFN2 inhibits the reaction [[Paraquat results in increased lipid oxidation] which results in increased abundance of the compound], in Substantia Nigra (PMID 28215578)
- [[Oxygen deficiency co-treated with Oxygen] results in increased lipid oxidation] which results in increased abundance of the compound, in Chorionic Villi, Arteries (PMID 28157488)
- [Particulate Matter results in increased lipid oxidation] which results in increased abundance of the compound, in Epidermis, Keratinocytes (PMID 30716388)
- [Particulate Matter results in increased lipid oxidation] which results in increased abundance of the compound, in Keratinocytes, Cell Line (PMID 29103985)
- [Pesticides results in decreased lipid oxidation] which results in decreased abundance of the compound, in Placenta (PMID 26939719)
- [[Pesticides results in decreased lipid oxidation] which results in decreased abundance of the compound] which results in decreased protein alkylation, in Placenta (PMID 26939719)
- [propargylglycine results in increased lipid oxidation] which results in increased abundance of the compound, in Chorionic Villi, Arteries (PMID 28157488)
- RSL3 compound promotes the reaction [[darolutamide results in increased lipid oxidation] which results in increased abundance of the compound], in Prostate, Cell Line, Tumor (PMID 39309439)
- [RSL3 compound results in increased lipid oxidation] which results in increased abundance of the compound, in Prostate, Cell Line, Tumor (PMID 39309439)
- Sirolimus inhibits the reaction [[2,2'-azobis(2-amidinopropane) results in increased lipid oxidation] which results in increased abundance of the compound], in Skin, Melanocytes, Cell Line, Tumor (PMID 30555576)
- [sodium arsenite results in increased abundance of Arsenic] promotes the reaction [[2,2',4,4'-tetrabromodiphenyl ether results in increased lipid oxidation] which results in increased abundance of the compound], in Liver, Cell Line, Transformed (PMID 39922519)
- [[sodium arsenite results in increased abundance of Arsenic] which results in increased lipid oxidation] which results in increased abundance of the compound, in Liver, Cell Line, Transformed (PMID 39922519)
- [sodium arsenite results in increased lipid oxidation] which results in increased abundance of the compound, in HaCaT Cells (PMID 26409248)
- [Sorafenib results in increased lipid oxidation] which results in increased abundance of the compound, in THP-1 Cells (PMID 33271325)
- [Tobacco Smoke Pollution results in increased lipid oxidation] which results in increased abundance of the compound, in Erythrocytes (PMID 31525342)
- [the compound results in increased lysosome organization] which results in increased lysosome, in HeLa Cells (PMID 35550146)
- Acetylcysteine inhibits the reaction [[the compound results in increased lysosome organization] which results in increased lysosome], in HeLa Cells (PMID 35550146)
- TFEB protein affects the reaction [[the compound results in increased lysosome organization] which results in increased lysosome], in HeLa Cells (PMID 35550146)
- the compound results in increased lysosome organization, in HeLa Cells (PMID 35550146)
- [Atorvastatin results in increased membrane lipid catabolic process] which results in increased abundance of the compound, in Hep G2 Cells (PMID 38484826)
- the compound results in increased negative regulation of cell population proliferation, in Intestine, Large, Cell Line, Tumor (PMID 31563593)
- the compound results in increased negative regulation of cell population proliferation, in Stomach, Cell Line, Tumor (PMID 31563593)
- AKR1B10 protein inhibits the reaction [the compound results in increased negative regulation of cell population proliferation], in Intestine, Large, Cell Line, Tumor (PMID 31563593)
- AKR1C3 protein inhibits the reaction [the compound results in increased negative regulation of cell population proliferation], in Intestine, Large, Cell Line, Tumor (PMID 31563593)
- the compound results in increased positive regulation of apoptotic process, in Cell Line, Tumor (PMID 26116027)
- BGN mRNA alternative form inhibits the reaction [[erastin results in increased positive regulation of ferroptosis] which results in increased abundance of the compound], in Mammary Glands, Human, Cell Line, Tumor, Heterografts (PMID 35234341)
- [erastin results in increased positive regulation of ferroptosis] which results in increased abundance of the compound, in Mammary Glands, Human, Cell Line, Tumor, Heterografts (PMID 35234341)
- the compound results in decreased positive regulation of G1/S transition of mitotic cell cycle, in Intestine, Large, Cell Line, Tumor (PMID 26910110)
- [Tobacco Smoke Pollution results in increased positive regulation of reactive oxygen species biosynthetic process] which results in increased abundance of the compound, in Epidermis, Cells, Cultured (PMID 27480279)
- 1,2-bis(2-aminophenoxy)ethane N,N,N',N'-tetraacetic acid acetoxymethyl ester inhibits the reaction [[the compound affects protein import into nucleus] which results in increased import of TFEB protein], in HeLa Cells (PMID 35550146)
- the compound affects protein import into nucleus, in HeLa Cells (PMID 35550146)
- the compound affects protein import into nucleus, in Neuroglia, Cell Line, Tumor (PMID 35550146)
- the compound affects protein import into nucleus, in Hep G2 Cells (PMID 35550146)
- [the compound affects protein import into nucleus] which results in increased import of TFEB protein, in HeLa Cells (PMID 35550146)
- [the compound affects protein import into nucleus] which results in increased import of TFEB protein, in Neuroglia, Cell Line, Tumor (PMID 35550146)
- [the compound affects protein import into nucleus] which results in increased import of TFEB protein, in Hep G2 Cells (PMID 35550146)
- [the compound affects protein import into nucleus] which results in increased import of TFEB protein mutant form, in HeLa Cells (PMID 35550146)
- Acetylcysteine inhibits the reaction [[the compound affects protein import into nucleus] which results in increased import of TFEB protein], in HeLa Cells (PMID 35550146)
- the compound results in increased protein lipidation involved in autophagosome assembly, in Intestine, Large, Cell Line, Tumor (PMID 31563593)
- AKR1B10 protein inhibits the reaction [the compound results in increased protein lipidation involved in autophagosome assembly], in Intestine, Large, Cell Line, Tumor (PMID 31563593)
- AKR1C1 protein inhibits the reaction [the compound results in increased protein lipidation involved in autophagosome assembly], in Intestine, Large, Cell Line, Tumor (PMID 31563593)
- alpha-pyrrolidinononanophenone analog promotes the reaction [[Tretinoin results in increased protein modification process] which results in increased abundance of the compound], in Neurons, Cell Line, Tumor (PMID 38040126)
- [alpha-pyrrolidinononanophenone analog results in increased protein modification process] which results in increased abundance of the compound, in Neurons, Cell Line, Tumor (PMID 38040126)
- [Tretinoin results in increased protein modification process] which results in increased abundance of the compound, in Neurons, Cell Line, Tumor (PMID 38040126)
- the compound results in increased reactive oxygen species biosynthetic process, in Cell Line, Tumor (PMID 24825450)
- the compound affects reactive oxygen species metabolic process, in HeLa Cells (PMID 35550146)
- [the compound affects reactive oxygen species metabolic process] which results in increased abundance of Reactive Oxygen Species, in HeLa Cells (PMID 35550146)
- Acetylcysteine inhibits the reaction [[the compound affects reactive oxygen species metabolic process] which results in increased abundance of Reactive Oxygen Species], in HeLa Cells (PMID 35550146)
- [APP results in increased response to oxidative stress] which results in increased abundance of the compound, in Bone Marrow, Cell Line, Tumor (PMID 12684028)

Compound: 4-hydroxy-2-nonenal (MeSH C027576)
